Organism: Saccharomyces cerevisiae S288C
Source: CYC2008 curated catalogue

Subunits:
1. NUF2
2. SPC24
3. SPC25
4. TID3

Method: Affinity Capture-Western
References: PMID 11266451

Complex: Ndc80p complex